Pathway: glycolysis
Organism: Aspergillus flavus (strain ATCC 200026 / FGSC A1120 / IAM 13836 / NRRL 3357 / JCM 12722 / SRRC 167)

Class: Carbohydrate degradation

Sub-pathway: pyruvate from D-glyceraldehyde 3-phosphate
Step 2 of 5: Phosphoglycerate kinase, gene pgk1, UniProt A0A7G5KET3, EC 2.7.2.3
  (2R)-3-phosphoglycerate + ATP = (2R)-3-phospho-glyceroyl phosphate + ADP [RHEA:14801]
  Cofactors: Mg(2+)
  Location: Cytoplasm, cytosol. Mitochondrion
  Evidence for the pathway: by similarity
